Drug: Thallous chloride Tl 201 (USP)
KEGG drug D02402
Also called: Thallium (201Tl) chloride injection (JP19); Thallous chloride Tl 201 (TN)

Properties:
* Formula: Tl. Cl
* Exact mass: 235.9397
* Mol weight: 239.84

Efficacy:
* Diagnostic aid, Radioactive agent

Classification:
* Anatomical Therapeutic Chemical (ATC) classification > V VARIOUS > V09 DIAGNOSTIC RADIOPHARMACEUTICALS > V09G CARDIOVASCULAR SYSTEM > V09GX Other cardiovascular system diagnostic radiopharmaceuticals > V09GX01 Thallium (201Tl) chloride
* Therapeutic category of drugs in Japan > 4  Agents affecting cellular function > 43  Radioactive drugs > 430  Radioactive drugs > 4300  Radioactive drugs
* Drugs listed in the Japanese Pharmacopoeia > Chemicals

Comment:
* Diagnostic aid (radiopaque medium)
* Therapeutic category: 4300
* ATC code: V09GX01
* Product: D02402<JP/US>

Cross-references:
* CAS: 55172-29-7
* PubChem: 7849460
* ChEBI: 32213
